PKH3 (SGD:S000002874)
Organism: Saccharomyces cerevisiae S288C
Type: Gene Ontology causal activity model

Annotated activities:
- PKH3 acts in cell integrity MAPK cascade [PMID 10567559]
- PKH3 has protein kinase activity [PMID 10567559]
Other statements:
- PKH3 has no recorded location [GO_REF:0000015]